One subsystem of OptFlux repository model iNL895, a genome-scale metabolic model of Yarrowia lipolytica: 520 reactions and 286 genes (part 2 of 3).
The model file names no subsystems; reactions are grouped by the subsystem or pathway that their identifiers have in BiGG, VMH, KEGG or MetaCyc, so a group may be only a fragment of its pathway.

179. DNF1 flippase
   phosphatidylethanolamine [cytoplasm] <-> phosphatidylethanolamine [cell envelope]
   Genes: YALI0C00495g

180. phospholipase B
   2 fatty acid [cell envelope] + glycerophosphatidylethanolamine [cell envelope] <-> phosphatidylethanolamine [cell envelope] + 2 H2O [cytoplasm]
   Genes: YALI0E16060g

181. DNF3 flippase
   phosphatidylcholine [Golgi] <-> phosphatidylcholine [cytoplasm]
   Genes: YALI0E04169g

182. DNF1 flippase
   phosphatidylcholine [cytoplasm] <-> phosphatidylcholine [cell envelope]
   Genes: YALI0C00495g

183. phospholipase B
   2 fatty acid [cell envelope] + H+ [cell envelope] + sn-glycero-3-phosphocholine [cell envelope] <-> phosphatidylcholine [cell envelope] + 2 H2O [cytoplasm]
   Genes: YALI0E16060g

184. phospholipase D
   phosphatidylcholine [cell envelope] + H2O [cytoplasm] -> choline [cell envelope] + phosphatidate [cell envelope]
   Genes: YALI0E18898g

185. phosphatidylcholine transport
   phosphatidylcholine [mitochondrion] <-> phosphatidylcholine [cytoplasm]

186. DNF3 flippase
   phosphatidylethanolamine [cytoplasm] <-> phosphatidylethanolamine [Golgi]
   Genes: YALI0E04169g

187. dolichol phosphate transport
   dolichyl phosphate [cytoplasm] + H+ [cytoplasm] <-> dolichyl phosphate [endoplasmic reticulum] + H+ [endoplasmic reticulum]
   Evidence: PMID 18846089

188. dTTP uniport
   dTTP [extracellular] <-> dTTP [cytoplasm]
   Evidence: PMID 18846089

189. dUDP diffusion
   dUDP [cytoplasm] <-> dUDP [nucleus]

190. dUMP transport
   dUMP [cytoplasm] <-> dUMP [nucleus]
   Evidence: PMID 18846089

191. episterol transport
   episterol [extracellular] <-> episterol [cytoplasm]
   Genes: YALI0E14729g or YALI0F17996g or YALI0D25828g or YALI0B02544g or YALI0C20265g or YALI0B12980g

192. ergosta-5,6,22,24,(28)-tetraen-3beta-ol transport
   ergosta-5,7,22,24(28)-tetraen-3beta-ol [cytoplasm] <-> ergosta-5,7,22,24(28)-tetraen-3beta-ol [endoplasmic reticulum]
   Evidence: PMID 18846089

193. ergosterol ester transport
   ergosterol ester [cytoplasm] <-> ergosterol ester [lipid particle]

194. ergosterol ester transport
   ergosterol ester [cytoplasm] <-> ergosterol ester [cell envelope]

195. steryl ester hydrolase
   ergosterol [cell envelope] + fatty acid [cell envelope] <-> ergosterol ester [cell envelope] + H2O [cytoplasm]
   Genes: YALI0E00528g

196. ergosterol transport
   ergosterol [endoplasmic reticulum] <-> ergosterol [cytoplasm]
   Evidence: PMID 18846089

197. ergosterol transport
   ergosterol [extracellular] <-> ergosterol [cytoplasm]
   Genes: YALI0E14729g or YALI0F17996g or YALI0D25828g or YALI0B02544g or YALI0C20265g or YALI0B12980g

198. ergosterol transport
   ergosterol [cell envelope] <-> ergosterol [cytoplasm]
   Genes: YALI0E14729g or YALI0F17996g or YALI0D25828g or YALI0B02544g or YALI0C20265g or YALI0B12980g

199. ergosterol transport
   ergosterol [cytoplasm] <-> ergosterol [lipid particle]

200. ergosterol transport
   ergosterol [cytoplasm] <-> ergosterol [cell envelope]

201. ethanol transport
   ethanol [extracellular] <-> ethanol [cytoplasm]
   Evidence: PMID 18846089

202. ethanol transport
   ethanol [cytoplasm] <-> ethanol [mitochondrion]
   Evidence: PMID 18846089

203. ethanolamine transport
   ethanolamine [extracellular] <-> ethanolamine [cytoplasm]
   Evidence: PMID 15201274

204. fad/FMN antiport
   FAD [cytoplasm] + FMN [mitochondrion] -> FAD [mitochondrion] + FMN [cytoplasm]
   Genes: YALI0A16863g

205. fadH2 transport
   FADH2 [cytoplasm] <-> FADH2 [mitochondrion]
   Genes: YALI0A16863g

206. farnesyl diphosphate transport
   2-trans,6-trans-farnesyl diphosphate [cytoplasm] <-> 2-trans,6-trans-farnesyl diphosphate [mitochondrion]
   Evidence: PMID 18846089

207. fatty acid transport
   hexacosanoyl-CoA [cytoplasm] <-> hexacosanoyl-CoA [peroxisome]
   Evidence: PMID 18846089

208. fatty acid transport
   tetracosanoyl-CoA [cytoplasm] <-> tetracosanoyl-CoA [peroxisome]
   Evidence: PMID 18846089

209. fatty acid transport
   decanoate [cytoplasm] -> decanoate [peroxisome]
   Evidence: PMID 18846089

210. fatty acid transport
   laurate [cytoplasm] -> laurate [peroxisome]
   Evidence: PMID 18846089

211. fatty acid transport
   myristoleate [cytoplasm] -> myristoleate [peroxisome]
   Evidence: PMID 18846089

212. fatty acid transport
   lignoceric acid [cytoplasm] -> lignoceric acid [peroxisome]
   Genes: YALI0E16016g

213. fatty acid transport
   cerotate [cytoplasm] -> cerotate [peroxisome]
   Genes: YALI0E16016g

214. fatty acid transport
   octanoate [cytoplasm] -> octanoate [peroxisome]
   Evidence: PMID 18846089

215. fatty acid transport
   myristate [extracellular] <-> myristate [cytoplasm]
   Evidence: PMID 18846089

216. fatty acid transport
   myristate [cytoplasm] -> myristate [peroxisome]
   Evidence: PMID 18846089

217. fatty acid transport
   fatty acid [cytoplasm] <-> fatty acid [lipid particle]

218. triacylglycerol lipase
   diglyceride [lipid particle] + fatty acid [lipid particle] <-> triglyceride [lipid particle] + H2O [cytoplasm]
   Genes: YALI0D17534g or YALI0F10010g

219. fatty acid transport
   fatty acid [cytoplasm] <-> fatty acid [cell envelope]

220. phospholipase B
   fatty acid [cell envelope] + H+ [cell envelope] + sn-glycero-3-phosphocholine [cell envelope] <-> 1-acylglycerophosphocholine [cell envelope] + H2O [cytoplasm]
   Genes: YALI0F19228g or YALI0F14113g or YALI0E16060g or YALI0D08206g or YALI0B01771g

221. steryl ester hydrolase
   fatty acid [cell envelope] + fecosterol [cell envelope] <-> fecosterol ester [cell envelope] + H2O [cytoplasm]
   Genes: YALI0E00528g

222. steryl ester hydrolase
   fatty acid [cell envelope] + zymosterol [cell envelope] <-> H2O [cytoplasm] + zymosterol ester [cell envelope]
   Genes: YALI0E00528g

223. fatty acid transport via ABC system
   ATP [peroxisome] + myristoyl-CoA [cytoplasm] + H2O [peroxisome] -> ADP [peroxisome] + H+ [peroxisome] + myristoyl-CoA [peroxisome] + phosphate [peroxisome]
   Genes: YALI0A06655g and YALI0D04246g

224. fatty acid transport via ABC system
   ATP [peroxisome] + tetradecenoyl-CoA [cytoplasm] + H2O [peroxisome] -> ADP [peroxisome] + H+ [peroxisome] + phosphate [peroxisome] + tetradecenoyl-CoA [peroxisome]
   Genes: YALI0A06655g and YALI0D04246g

225. fatty acyl-CoA transport via ABC system
   ATP [peroxisome] + palmitoyl-CoA [cytoplasm] + H2O [peroxisome] -> ADP [peroxisome] + H+ [peroxisome] + palmitoyl-CoA [peroxisome] + phosphate [peroxisome]
   Genes: YALI0A06655g and YALI0D04246g

226. fatty acyl-CoA transport via ABC system
   ATP [peroxisome] + hexadec-2-enoyl-CoA [cytoplasm] + H2O [peroxisome] -> ADP [peroxisome] + H+ [peroxisome] + hexadec-2-enoyl-CoA [peroxisome] + phosphate [peroxisome]
   Genes: YALI0A06655g and YALI0D04246g

227. fatty acyl-CoA transport via ABC system
   ATP [peroxisome] + oleoyl-CoA [cytoplasm] + H2O [peroxisome] -> ADP [peroxisome] + H+ [peroxisome] + oleoyl-CoA [peroxisome] + phosphate [peroxisome]
   Genes: YALI0A06655g and YALI0D04246g

228. fatty acyl-CoA transport via ABC system
   ATP [peroxisome] + octadec-9-ynoyl-CoA [cytoplasm] + H2O [peroxisome] -> ADP [peroxisome] + H+ [peroxisome] + octadec-9-ynoyl-CoA [peroxisome] + phosphate [peroxisome]
   Genes: YALI0A06655g and YALI0D04246g

229. fatty acyl-CoA transport via ABC system
   ATP [peroxisome] + stearoyl-CoA [cytoplasm] + H2O [peroxisome] -> ADP [peroxisome] + H+ [peroxisome] + phosphate [peroxisome] + stearoyl-CoA [peroxisome]
   Genes: YALI0A06655g and YALI0D04246g

230. fatty-acyl-ACP transport
   lauroyl-[acyl-carrier protein] [mitochondrion] -> lauroyl-[acyl-carrier protein] [cytoplasm]
   Evidence: PMID 18846089

231. fatty-acyl-ACP transport
   myristoyl-[acyl-carrier protein] [mitochondrion] -> myristoyl-[acyl-carrier protein] [cytoplasm]
   Evidence: PMID 18846089

232. fatty-acyl-ACP transport
   (Z)-tetradec-7-enoyl-[acyl-carrier protein] [mitochondrion] -> (Z)-tetradec-7-enoyl-[acyl-carrier protein] [cytoplasm]
   Evidence: PMID 18846089

233. fatty-acyl-ACP transport
   palmitoyl-[acyl-carrier protein] [mitochondrion] -> palmitoyl-[acyl-carrier protein] [cytoplasm]
   Evidence: PMID 18846089

234. fatty-acyl-ACP transport
   cis-palmitoleoyl-[acyl-carrier protein] [mitochondrion] -> cis-palmitoleoyl-[acyl-carrier protein] [cytoplasm]
   Evidence: PMID 18846089

235. fatty-acyl-ACP transport
   stearoyl-[acyl-carrier protein] [mitochondrion] -> stearoyl-[acyl-carrier protein] [cytoplasm]
   Evidence: PMID 18846089

236. fatty-acyl-ACP transport
   cis-vaccenoyl-[acyl-carrier protein] [mitochondrion] -> cis-vaccenoyl-[acyl-carrier protein] [cytoplasm]
   Evidence: PMID 18846089

237. fatty-acyl-ACP transport
   octadec-9-ynoyl-[acyl-carrier protein] [mitochondrion] -> octadec-9-ynoyl-[acyl-carrier protein] [cytoplasm]
   Evidence: PMID 18846089

238. fecosterol transport
   fecosterol [extracellular] <-> fecosterol [cytoplasm]
   Genes: YALI0E14729g or YALI0F17996g or YALI0D25828g or YALI0B02544g or YALI0C20265g or YALI0B12980g

239. fecosterol transport
   fecosterol [cell envelope] <-> fecosterol [cytoplasm]
   Genes: YALI0E14729g or YALI0F17996g or YALI0D25828g or YALI0B02544g or YALI0C20265g or YALI0B12980g

240. fecosterol transport
   fecosterol [cytoplasm] <-> fecosterol [endoplasmic reticulum]
   Evidence: PMID 17434796

241. formate transport
   formate [mitochondrion] -> formate [cytoplasm]
   Evidence: PMID 18846089

242. formate  dehydrogenase, cytosolic/mitochondrial
   formate [cytoplasm] + H+ [cytoplasm] + ubiquinone-6 [mitochondrion] -> carbon dioxide [cytoplasm] + ubiquinol-6 [mitochondrion]
   Evidence: PMID 11921099

243. formate transport
   formate [extracellular] <-> formate [cytoplasm]
   Evidence: PMID 18846089

244. formate transport
   fumarate [extracellular] + H+ [extracellular] <-> fumarate [cytoplasm] + H+ [cytoplasm]
   Evidence: PMID 18846089

245. GDP transport
   GDP [Golgi] + H+ [cytoplasm] <-> GDP [cytoplasm] + H+ [Golgi]
   Evidence: PMID 18846089

246. GDP transport
   GDP [cytoplasm] <-> GDP [nucleus]
   Evidence: PMID 18846089

247. GDP-alpha-D-mannose transport
   GDP-alpha-D-mannose [cytoplasm] <-> GDP-alpha-D-mannose [Golgi]

248. GDP-mannose antiport
   GDP-alpha-D-mannose [cytoplasm] + GMP [Golgi] -> GDP-alpha-D-mannose [Golgi] + GMP [cytoplasm]
   Genes: YALI0F21791g

249. NAD transport
   GMP [cytoplasm] + NAD [cytoplasm] <-> GMP [mitochondrion] + NAD [mitochondrion]
   Genes: YALI0E16478g

250. glucose 6-phosphate transport
   D-glucose 6-phosphate [cytoplasm] <-> D-glucose 6-phosphate [endoplasmic reticulum]
   Evidence: PMID 18846089

251. glutathione transport
   glutathione [extracellular] -> glutathione [cytoplasm]
   Genes: YALI0C22616g

252. reduced glutathione via ABC system
   ATP [vacuole] + glutathione [cytoplasm] + H2O [vacuole] -> ADP [vacuole] + glutathione [vacuole] + H+ [vacuole] + phosphate [vacuole]
   Genes: YALI0E25069g

253. glutathione transport
   glutathione [cytoplasm] <-> glutathione [vacuole]
   Genes: YALI0F12089g or YALI0E25069g or YALI0E25201g or YALI0D24189g or YALI0A19580g or YALI0A17171g or YALI0C18051g or YALI0E08969g or YALI0F31845g or YALI0E14234g

254. glycero-3-phospho-1-inositol transport
   1-(sn-glycero-3-phospho)-1D-myo-inositol [extracellular] <-> 1-(sn-glycero-3-phospho)-1D-myo-inositol [cytoplasm]
   Genes: YALI0D08382g

255. glycero-3-phosphocholine transport
   sn-glycero-3-phosphocholine [extracellular] <-> sn-glycero-3-phosphocholine [cytoplasm]
   Genes: YALI0D08382g

256. sn-glycero-3-phosphocholine transport
   sn-glycero-3-phosphocholine [cytoplasm] <-> sn-glycero-3-phosphocholine [mitochondrion]

257. glycerol-3-phosphate shuttle
   glycerol 3-phosphate [cytoplasm] -> glycerol 3-phosphate [mitochondrion]
   Evidence: PMID 18846089

258. glycine transport
   L-glycine [extracellular] + H+ [extracellular] <-> L-glycine [cytoplasm] + H+ [cytoplasm]
   Genes: YALI0C00451g or YALI0E10219g or YALI0B16522g or YALI0C07678g or YALI0B09537g or YALI0D09295g or YALI0F01254g or YALI0C17237g or YALI0F19866g or YALI0E20713g or YALI0C09889g or YALI0B19338g or YALI0B20064g or YALI0B19492g or YALI0B19800g or YALI0D15422g

259. glycine transport
   L-glycine [cytoplasm] + H+ [cytoplasm] <-> L-glycine [mitochondrion] + H+ [mitochondrion]
   Evidence: PMID 18846089

260. glycoaldehyde transport
   glycolaldehyde [extracellular] <-> glycolaldehyde [cytoplasm]
   Evidence: PMID 18846089

261. glycoaldehyde transport
   glycolaldehyde [cytoplasm] <-> glycolaldehyde [mitochondrion]
   Evidence: PMID 18846089

262. glycogen vacuolar 'transport' via autophagy
   glycogen [cytoplasm] -> glycogen [vacuole]
   Evidence: PMID 11486014

263. glyoxylate transport
   glyoxylate [cytoplasm] <-> glyoxylate [extracellular]
   Evidence: PMID 18846089

264. glyoxylate transport
   glyoxylate [cytoplasm] <-> glyoxylate [peroxisome]
   Evidence: PMID 18846089

265. GTP/GDP translocase
   GDP [mitochondrion] + GTP [cytoplasm] + H+ [cytoplasm] -> GDP [cytoplasm] + GTP [mitochondrion] + H+ [mitochondrion]
   Genes: YALI0C14498g

266. guanine transport
   guanine [extracellular] + H+ [extracellular] <-> guanine [cytoplasm] + H+ [cytoplasm]
   Genes: YALI0D07392g or YALI0F30569g

267. guanine transport
   guanine [cytoplasm] <-> guanine [mitochondrion]
   Evidence: PMID 18846089

268. guanosine transport
   guanosine [extracellular] + H+ [extracellular] -> guanosine [cytoplasm] + H+ [cytoplasm]
   Evidence: PMID 18846089

269. guanosine transport
   guanosine [cytoplasm] + H+ [cytoplasm] <-> guanosine [mitochondrion] + H+ [mitochondrion]
   Evidence: PMID 18846089

270. H2O transport
   H2O [cytoplasm] <-> H2O [endoplasmic reticulum]
   Evidence: PMID 18846089

271. H2O transport
   H2O [extracellular] <-> H2O [cytoplasm]
   Genes: YALI0F01210g

272. H2O transport
   H2O [cytoplasm] <-> H2O [Golgi]

273. H2O transport
   H2O [cytoplasm] <-> H2O [mitochondrion]
   Evidence: PMID 18846089

274. H2O transport
   H2O [nucleus] <-> H2O [cytoplasm]
   Evidence: PMID 18846089

275. H2O transport
   H2O [cytoplasm] <-> H2O [peroxisome]
   Evidence: PMID 18846089

276. H2O transport
   H2O [cytoplasm] <-> H2O [vacuole]
   Evidence: PMID 18846089

277. H2O transport
   H2O [cytoplasm] <-> H2O [lipid particle]

278. hexacosanoyl-CoA transport
   hexacosanoyl-CoA [cytoplasm] <-> hexacosanoyl-CoA [endoplasmic reticulum]

279. hexadecanoate (n-C16:0) transport
   palmitate [extracellular] -> palmitate [cytoplasm]
   Evidence: PMID 18846089

280. fatty acid transport
   palmitate [cytoplasm] -> palmitate [peroxisome]
   Evidence: PMID 18846089

281. hexadecenoate (n-C16:1) transport
   palmitoleate [extracellular] -> palmitoleate [cytoplasm]
   Evidence: PMID 18846089

282. fatty acid transport
   palmitoleate [cytoplasm] -> palmitoleate [peroxisome]
   Evidence: PMID 18846089

283. histidine transport
   H+ [mitochondrion] + L-histidine [mitochondrion] <-> H+ [cytoplasm] + L-histidine [cytoplasm]
   Evidence: PMID 18846089

284. L-histidine transport
   H+ [vacuole] + L-histidine [cytoplasm] -> H+ [cytoplasm] + L-histidine [vacuole]
   Genes: YALI0F28017g or YALI0D22913g or YALI0E18095g

285. L-histidine transport
   H+ [extracellular] + L-histidine [extracellular] <-> H+ [cytoplasm] + L-histidine [cytoplasm]
   Genes: YALI0B16522g or YALI0C00451g or YALI0E10219g or YALI0C07678g or YALI0B09537g or YALI0D09295g or YALI0F01254g or YALI0C17237g or YALI0F19866g or YALI0E20713g or YALI0C09889g or YALI0B19338g or YALI0B20064g or YALI0B19492g or YALI0B19800g or YALI0D15422g

286. hydrogen peroxide transport
   hydrogen peroxide [cytoplasm] <-> hydrogen peroxide [nucleus]
   Evidence: PMID 18846089

287. hydroxymethylglutaryl-CoA transport
   3-hydroxy-3-methylglutaryl-CoA [cytoplasm] <-> 3-hydroxy-3-methylglutaryl-CoA [mitochondrion]
   Evidence: PMID 18846089

288. hypoxanthine transport
   H+ [extracellular] + hypoxanthine [extracellular] <-> H+ [cytoplasm] + hypoxanthine [cytoplasm]
   Evidence: PMID 18846089

289. indole-3-acetaldehyde transport
   indol-3-ylacetaldehyde [cytoplasm] <-> indol-3-ylacetaldehyde [mitochondrion]
   Evidence: PMID 18846089

290. indole-3-acetaldehyde transport
   indol-3-ylacetaldehyde [cytoplasm] <-> indol-3-ylacetaldehyde [extracellular]
   Evidence: PMID 18846089

291. indole-3-acetate transport
   indole-3-acetate [cytoplasm] <-> indole-3-acetate [mitochondrion]
   Evidence: PMID 18846089

292. inosine transport
   H+ [extracellular] + inosine [extracellular] -> H+ [cytoplasm] + inosine [cytoplasm]
   Evidence: PMID 18846089

293. inositol hexakisphosphate transport
   myo-inositol hexakisphosphate [cytoplasm] <-> myo-inositol hexakisphosphate [nucleus]
   Evidence: PMID 18846089

294. inositol phosphomannosylinositol phosphoceramide transport
   inositol phosphomannosylinositol phosphoceramide [cytoplasm] <-> inositol phosphomannosylinositol phosphoceramide [Golgi]

295. inositol transport
   H+ [extracellular] + myo-inositol [extracellular] -> H+ [cytoplasm] + myo-inositol [cytoplasm]
   Genes: YALI0F23903g

296. myo-inositol transport
   myo-inositol [cytoplasm] <-> myo-inositol [mitochondrion]

297. iron (II) transport
   iron(2+) [cytoplasm] -> iron(2+) [mitochondrion]
   Evidence: PMID 9660806

298. isoamyl acetate transport
   isoamyl acetate [cytoplasm] -> isoamyl acetate [extracellular]
   Evidence: PMID 10653746

299. isoamyl alcohol transport
   isoamylol [cytoplasm] <-> isoamylol [extracellular]
   Evidence: PMID 18846089

300. isoamyl alcohol transport
   isoamylol [cytoplasm] <-> isoamylol [mitochondrion]
   Evidence: PMID 18846089

301. isobutyl acetate transport
   isobutyl acetate [cytoplasm] -> isobutyl acetate [extracellular]
   Evidence: PMID 10653746

302. isobutyl alcohol transport
   isobutanol [cytoplasm] <-> isobutanol [extracellular]
   Evidence: PMID 18846089

303. isobutyl alcohol transport
   isobutanol [cytoplasm] <-> isobutanol [mitochondrion]
   Evidence: PMID 18846089

304. isopentenyl diphosphate transport
   isopentenyl diphosphate [cytoplasm] <-> isopentenyl diphosphate [mitochondrion]
   Evidence: PMID 11583838

305. L homocysteine transport
   H+ [cytoplasm] + L-homocysteine [cytoplasm] <-> H+ [peroxisome] + L-homocysteine [peroxisome]
   Evidence: PMID 19321003

306. L-alanine transport
   L-alanine [mitochondrion] -> L-alanine [cytoplasm]
   Evidence: PMID 18846089

307. L-alanine transport
   H+ [extracellular] + L-alanine [extracellular] <-> H+ [cytoplasm] + L-alanine [cytoplasm]
   Genes: YALI0C00451g or YALI0E10219g or YALI0B16522g or YALI0C07678g or YALI0B09537g or YALI0D09295g or YALI0F01254g or YALI0C17237g or YALI0F19866g or YALI0E20713g or YALI0C09889g or YALI0B19338g or YALI0B20064g or YALI0B19492g or YALI0B19800g or YALI0D15422g

308. L-arabinitol transport
   L-arabinitol [extracellular] <-> L-arabinitol [cytoplasm]
   Evidence: PMID 18846089

309. L-arabinoase transport
   L-arabinose [extracellular] <-> L-arabinose [cytoplasm]
   Evidence: PMID 18846089

310. L-arganine transport
   H+ [extracellular] + L-arginine [extracellular] <-> H+ [cytoplasm] + L-arginine [cytoplasm]
   Genes: YALI0B16522g or YALI0C00451g or YALI0E10219g or YALI0C07678g or YALI0B09537g or YALI0D09295g or YALI0F01254g or YALI0C17237g or YALI0F19866g or YALI0E20713g or YALI0C09889g or YALI0B19338g or YALI0B20064g or YALI0B19492g or YALI0B19800g or YALI0D15422g

311. arginine transport
   H+ [cytoplasm] + L-arginine [cytoplasm] <-> H+ [mitochondrion] + L-arginine [mitochondrion]
   Evidence: PMID 18846089

312. L-arganine transport
   H+ [vacuole] + L-arginine [cytoplasm] -> H+ [cytoplasm] + L-arginine [vacuole]
   Genes: YALI0E18095g

313. L-asparagine transport
   H+ [extracellular] + L-asparagine [extracellular] <-> H+ [cytoplasm] + L-asparagine [cytoplasm]
   Genes: YALI0C00451g or YALI0E10219g or YALI0B16522g or YALI0C07678g or YALI0B09537g or YALI0D09295g or YALI0F01254g or YALI0C17237g or YALI0F19866g or YALI0E20713g or YALI0C09889g or YALI0B19338g or YALI0B20064g or YALI0B19492g or YALI0B19800g or YALI0D15422g

314. asparagine transport
   H+ [cytoplasm] + L-asparagine [cytoplasm] <-> H+ [mitochondrion] + L-asparagine [mitochondrion]
   Evidence: PMID 18846089

315. L-asparagine transport
   H+ [vacuole] + L-asparagine [cytoplasm] -> H+ [cytoplasm] + L-asparagine [vacuole]
   Genes: YALI0F30063g

316. L-aspartate transport
   H+ [vacuole] + L-asparagine [vacuole] -> H+ [cytoplasm] + L-asparagine [cytoplasm]
   Genes: YALI0E10637g

317. L-aspartate transport
   H+ [vacuole] + L-aspartate [vacuole] -> H+ [cytoplasm] + L-aspartate [cytoplasm]
   Genes: YALI0D11836g

318. aspartate oxidase
   FAD [mitochondrion] + L-aspartate [cytoplasm] -> FADH2 [mitochondrion] + H+ [cytoplasm] + iminoaspartic acid [cytoplasm]
   Evidence: PMID 18846089

319. aspartate transport
   H+ [cytoplasm] + L-aspartate [cytoplasm] <-> H+ [mitochondrion] + L-aspartate [mitochondrion]
   Genes: YALI0D26147g

320. aspartate-glutamate transporter
   L-aspartate [mitochondrion] + L-glutamate [cytoplasm] -> L-aspartate [cytoplasm] + L-glutamate [mitochondrion]
   Genes: YALI0D26147g

321. aspartate-glutamate transporter
   L-aspartate [cytoplasm] + L-glutamate [peroxisome] <-> L-aspartate [peroxisome] + L-glutamate [cytoplasm]
   Evidence: PMID 18846089

322. L-glutamate transport
   L-glutamate [cytoplasm] -> L-glutamate [mitochondrion]
   Genes: YALI0D26147g

323. L-glutamate transport
   H+ [cytoplasm] + L-glutamate [cytoplasm] <-> H+ [nucleus] + L-glutamate [nucleus]
   Evidence: PMID 19321003

324. L-glutamate transport
   hydroxide [mitochondrion] + L-glutamate [cytoplasm] -> hydroxide [cytoplasm] + L-glutamate [mitochondrion]
   Evidence: PMID 18846089

325. phosphate transport
   hydroxide [mitochondrion] + phosphate [cytoplasm] <-> hydroxide [cytoplasm] + phosphate [mitochondrion]
   Genes: YALI0F14223g or YALI0C05753g

326. L-glutamate transport
   H+ [extracellular] + L-glutamate [extracellular] <-> H+ [cytoplasm] + L-glutamate [cytoplasm]
   Genes: YALI0C00451g or YALI0E10219g or YALI0B16522g or YALI0C07678g or YALI0B09537g or YALI0D09295g or YALI0F01254g or YALI0C17237g or YALI0F19866g or YALI0E20713g or YALI0C09889g or YALI0B19338g or YALI0B20064g or YALI0B19492g or YALI0B19800g or YALI0D15422g

327. L-aspartate transport
   H+ [extracellular] + L-aspartate [extracellular] <-> H+ [cytoplasm] + L-aspartate [cytoplasm]
   Genes: YALI0C00451g or YALI0E10219g or YALI0B16522g or YALI0C07678g or YALI0B09537g or YALI0D09295g or YALI0F01254g or YALI0C17237g or YALI0F19866g or YALI0E20713g or YALI0C09889g or YALI0B19338g or YALI0B20064g or YALI0B19492g or YALI0B19800g or YALI0D15422g

328. L-carnitine transport
   (R)-carnitine [mitochondrion] -> (R)-carnitine [cytoplasm]
   Evidence: PMID 18846089

329. L-cystine transport
   H+ [extracellular] + L-cysteine [extracellular] <-> H+ [cytoplasm] + L-cysteine [cytoplasm]
   Genes: YALI0B16522g or YALI0C00451g or YALI0E10219g or YALI0C07678g or YALI0B09537g or YALI0D09295g or YALI0F01254g or YALI0C17237g or YALI0F19866g or YALI0E20713g or YALI0C09889g or YALI0B19338g or YALI0B20064g or YALI0B19492g or YALI0B19800g or YALI0D15422g

330. L-cystine transport
   H+ [vacuole] + L-cystine [vacuole] -> H+ [cytoplasm] + L-cystine [cytoplasm]
   Genes: YALI0C15345g

331. L-erythro-4-hydroxyglutamate transport
   erythro-4-hydroxy-L-glutamic acid [cytoplasm] <-> erythro-4-hydroxy-L-glutamic acid [mitochondrion]
   Evidence: PMID 18846089

332. L-erythro-4-hydroxyglutamate transport
   erythro-4-hydroxy-L-glutamic acid [cytoplasm] <-> erythro-4-hydroxy-L-glutamic acid [peroxisome]
   Evidence: PMID 18846089

333. L-glutamate transport
   H+ [vacuole] + L-glutamate [vacuole] -> H+ [cytoplasm] + L-glutamate [cytoplasm]
   Genes: YALI0D11836g

334. L-glutamine transport
   H+ [extracellular] + L-glutamine [extracellular] <-> H+ [cytoplasm] + L-glutamine [cytoplasm]
   Genes: YALI0C00451g or YALI0E10219g or YALI0B16522g or YALI0C07678g or YALI0B09537g or YALI0D09295g or YALI0F01254g or YALI0C17237g or YALI0F19866g or YALI0E20713g or YALI0C09889g or YALI0B19338g or YALI0B20064g or YALI0B19492g or YALI0B19800g or YALI0D15422g

335. L-glutamine transport
   H+ [cytoplasm] + L-glutamine [cytoplasm] <-> H+ [nucleus] + L-glutamine [nucleus]
   Evidence: PMID 19321003

336. L-glutamine transport
   H+ [vacuole] + L-glutamine [cytoplasm] -> H+ [cytoplasm] + L-glutamine [vacuole]
   Genes: YALI0F30063g

337. L-glutamine transport
   H+ [vacuole] + L-glutamine [vacuole] -> H+ [cytoplasm] + L-glutamine [cytoplasm]
   Genes: YALI0E10637g

338. L-isoleucine transport
   L-isoleucine [mitochondrion] -> L-isoleucine [cytoplasm]
   Evidence: PMID 18846089

339. L-isoleucine transport
   L-isoleucine [vacuole] <-> L-isoleucine [cytoplasm]
   Genes: YALI0C03608g

340. L-isoleucine transport
   H+ [vacuole] + L-isoleucine [cytoplasm] -> H+ [cytoplasm] + L-isoleucine [vacuole]
   Genes: YALI0F30063g

341. L-isoleucine transport
   H+ [vacuole] + L-isoleucine [vacuole] -> H+ [cytoplasm] + L-isoleucine [cytoplasm]
   Genes: YALI0E10637g

342. L-isoleucine transport
   H+ [extracellular] + L-isoleucine [extracellular] <-> H+ [cytoplasm] + L-isoleucine [cytoplasm]
   Genes: YALI0B16522g or YALI0C00451g or YALI0E10219g or YALI0C07678g or YALI0B09537g or YALI0D09295g or YALI0F01254g or YALI0C17237g or YALI0F19866g or YALI0E20713g or YALI0C09889g or YALI0B19338g or YALI0B20064g or YALI0B19492g or YALI0B19800g or YALI0D15422g

343. L-lactate transport
   (S)-lactate [extracellular] + H+ [extracellular] <-> (S)-lactate [cytoplasm] + H+ [cytoplasm]
   Genes: YALI0C21406g or YALI0B19470g or YALI0C15488g or YALI0D24607g or YALI0E32901g or YALI0D20108g

344. L-lactate transport
   (S)-lactate [cytoplasm] <-> (S)-lactate [mitochondrion]
   Genes: YALI0C21406g or YALI0B19470g or YALI0C15488g or YALI0D24607g or YALI0E32901g or YALI0D20108g

345. L-leucine transport
   H+ [extracellular] + L-leucine [extracellular] <-> H+ [cytoplasm] + L-leucine [cytoplasm]
   Genes: YALI0B16522g or YALI0C00451g or YALI0E10219g or YALI0C07678g or YALI0B09537g or YALI0D09295g or YALI0F01254g or YALI0C17237g or YALI0F19866g or YALI0E20713g or YALI0C09889g or YALI0B19338g or YALI0B20064g or YALI0B19492g or YALI0B19800g or YALI0D15422g

346. L-leucine transport
   L-leucine [vacuole] <-> L-leucine [cytoplasm]
   Genes: YALI0C03608g

347. L-leucine transport
   H+ [vacuole] + L-leucine [cytoplasm] -> H+ [cytoplasm] + L-leucine [vacuole]
   Genes: YALI0F30063g

348. L-leucine transport
   H+ [vacuole] + L-leucine [vacuole] -> H+ [cytoplasm] + L-leucine [cytoplasm]
   Genes: YALI0E10637g

349. L-lysine transport
   H+ [extracellular] + L-lysine [extracellular] <-> H+ [cytoplasm] + L-lysine [cytoplasm]
   Genes: YALI0B16522g or YALI0C00451g or YALI0E10219g or YALI0C07678g or YALI0B09537g or YALI0D09295g or YALI0F01254g or YALI0C17237g or YALI0F19866g or YALI0E20713g or YALI0C09889g or YALI0B19338g or YALI0B20064g or YALI0B19492g or YALI0B19800g or YALI0D15422g

350. L-lysine transport
   H+ [vacuole] + L-lysine [cytoplasm] -> H+ [cytoplasm] + L-lysine [vacuole]
   Genes: YALI0F28017g or YALI0D22913g or YALI0E18095g

351. lysine transport
   H+ [cytoplasm] + L-lysine [cytoplasm] <-> H+ [mitochondrion] + L-lysine [mitochondrion]
   Evidence: PMID 18846089

352. L-methionine transport
   H+ [extracellular] + L-methionine [extracellular] <-> H+ [cytoplasm] + L-methionine [cytoplasm]
   Genes: YALI0F25795g or YALI0C00451g or YALI0E10219g or YALI0D16137g or YALI0F07018g or YALI0B16522g or YALI0C07678g or YALI0B09537g or YALI0D09295g or YALI0F01254g or YALI0C17237g or YALI0F19866g or YALI0E20713g or YALI0C09889g or YALI0B19338g or YALI0B20064g or YALI0B19492g or YALI0B19800g or YALI0D15422g

353. methionine transport
   H+ [mitochondrion] + L-methionine [mitochondrion] <-> H+ [cytoplasm] + L-methionine [cytoplasm]
   Evidence: PMID 18846089

354. L-phenylalanine transport
   H+ [extracellular] + L-phenylalanine [extracellular] <-> H+ [cytoplasm] + L-phenylalanine [cytoplasm]
   Genes: YALI0B16522g or YALI0C00451g or YALI0E10219g or YALI0C07678g or YALI0B09537g or YALI0D09295g or YALI0F01254g or YALI0C17237g or YALI0F19866g or YALI0E20713g or YALI0C09889g or YALI0B19338g or YALI0B20064g or YALI0B19492g or YALI0B19800g or YALI0D15422g

355. phenylalanine transport
   H+ [mitochondrion] + L-phenylalanine [mitochondrion] <-> H+ [cytoplasm] + L-phenylalanine [cytoplasm]
   Evidence: PMID 18846089

356. L-proline transport
   H+ [extracellular] + L-proline [extracellular] <-> H+ [cytoplasm] + L-proline [cytoplasm]
   Genes: YALI0C00451g or YALI0E10219g or YALI0B16522g or YALI0C07678g or YALI0B09537g or YALI0D09295g or YALI0F01254g or YALI0C17237g or YALI0F19866g or YALI0E20713g or YALI0C09889g or YALI0B19338g or YALI0B20064g or YALI0B19492g or YALI0B19800g or YALI0D15422g

Subsystem: Transport